Pathway: NAD(+) biosynthesis
Organism: Salmonella paratyphi C (strain RKS4594)

Class: Cofactor biosynthesis

Sub-pathway: NAD(+) from deamido-NAD(+) (ammonia route)
Step 1 of 1: NH(3)-dependent NAD(+) synthetase, gene nadE (SPC_2420), UniProt C0Q6X4, EC 6.3.1.5
  deamido-NAD(+) + NH4(+) + ATP = AMP + diphosphate + NAD(+) + H(+) [RHEA:21188]
  Evidence for the pathway: by sequence model

Sub-pathway: nicotinate D-ribonucleotide from nicotinate
Step 1 of 1: Nicotinate phosphoribosyltransferase, gene pncB (SPC_1006), UniProt C0PXX2, EC 6.3.4.21
  5-phospho-alpha-D-ribose 1-diphosphate + nicotinate + ATP + H2O = nicotinate beta-D-ribonucleotide + ADP + phosphate + diphosphate [RHEA:36163]
  Function: Catalyzes the synthesis of beta-nicotinate D-ribonucleotide from nicotinate and 5-phospho-D-ribose 1-phosphate at the expense of ATP.
  Evidence for the pathway: by sequence model
